A mathematical model

Component intracellular_ion_concentrations
  mtime = (time - 167 * floor(time / 167)) / 1
  Ca_i = {1 * 1.85358e-05 * mtime^3 + (-0.00159034) * mtime^2 + 0.0436459 * mtime^1 + 0.167079 if mtime >= 1.17 and mtime < 30.84; 1 * (-5.74585e-08) * mtime^3 + 3.11222e-05 * mtime^2 - 0.00661849 * mtime^1 + 0.720442 if mtime >= 30.84; otherwise 0.216}
Component crossbridges
  values: xb = 0.00046, k_xb = 0.1 per ms, nperm = 5, perm50 = 0.35
  permtot = sqrt((TRPN / perm50)^nperm)
  d(xb)/dtime = k_xb * (permtot * (1 - xb) - 1 / permtot * xb)
Component troponin
  values: TRPN = 0.0752, Ca_50ref = 0.8 uM, beta_1 = -1.5, k_off = 0.1 per ms, n_TRPN = 2
  Ca_50 = Ca_50ref * (1 + beta_1 * (lambda_m - 1))
  d(TRPN)/dtime = k_off * ((Ca_i / Ca_50)^n_TRPN * (1 - TRPN) - TRPN)
Component Myofilaments
  lambda = 1
  dlambdadt = 0
Component filament_overlap
  values: beta_0 = 1.65
  lambda_m = {1.2 if lambda > 1.2; otherwise lambda}
  lambda_s = {0.87 if lambda_m >= 0.87; otherwise lambda_m}
  overlap = 1 + beta_0 * (lambda_m + lambda_s - 1.87)
Component isometric_tension
  values: T_ref = 120 kPa
  T_0 = T_ref * xb * overlap
Component dynamic_stiffness
  values: a = 0.35, Q_1 = 0, Q_2 = 0, A_1 = -29, A_2 = 116, alpha_1 = 0.1 per ms, alpha_2 = 0.5 per ms
  Q = Q_1 + Q_2
  Tension = {T_0 * (a * Q + 1) / (1 - Q) if Q < 0; otherwise T_0 * (1 + (a + 2) * Q) / (1 + Q)}
  d(Q_1)/dtime = A_1 * dlambdadt - alpha_1 * Q_1
  d(Q_2)/dtime = A_2 * dlambdadt - alpha_2 * Q_2

This is land_2012 (CellML model, repository ModelEngineering/ExplorerSB).

Publication: PMID 22615436